SynGO synapse annotation of SLITRK3
Organism: Homo sapiens
Type: Gene Ontology causal activity model
Rationale: The authors express HRP-fused recombinant SLITRK3 and observe stainging of the synaptic cleft. SLITRK3 is a postsynaptic TM adhesion protein that is known to be able to induce presynaptic differentiation of GABAergic synapses. The postsynaptic localization is not resolved in these figures (difficult for epitopes/proteins in/around the synaptic cleft) but known from other literature (seen f.i. ticket #2588 that shows expression in the postsynapse). This aspect is implicitly acknowledged by the authors since the study uses HPR-tagging of postsynaptic proteins to separate Glut from GABA synapses (Fig.1A). Experimental description: - "Dissociated Rat Neuron Culture" - The species of the overexpressed proteins is not stated. The authors were contacted for additional information (dd. 23/2/2018, [e-mail address]). Author replied: "the genes are: SLITRK3 human LRRTM1: human LRRTM2: human NLGN2A: rat best wishes, Ken Loh Postdoctoral Associate Friedman Lab (formerly Ting lab)"

Annotated activities:
1. activity of SLITRK3 [PMID 27565350]
   occurs in: postsynaptic specialization membrane (part of GABA-ergic synapse (part of cerebral cortex)) [PMID 27565350]

Gene products: SLITRK3